DST: pathway-derived functional interactions
Reactome functional interaction network. Organism: Homo sapiens.

DST is functionally linked, without direction, to [same complex, shared input] CD151, ITGA6, ITGB4, LAMA3, LAMB3, LAMC2.
DST is functionally linked, without direction, to [same complex] PLEC.